Organism: Homo sapiens
Source: CancerGeneCensus, translocation partner

Members (4):
CDH11, CNBP, OMD, THRAP3

Category: USP6